947 (SBML model, repository marinaEM/Hipathia_IFN1_Renin-Angiotensin_analysis)

Organism: Homo sapiens


Species
- NLRP3:SUGT1:HSP90_complex: symbol csa6; levels 0-1; UniProt Q96P20 NLRP3; UniProt P08238 HSP90AB1; UniProt Q9Y2Z0 SUGT1; hgnc 16400; refseq NM_004895; Ensembl ENSG00000162711; hgnc NLRP3; GeneID 114548
- ASC:MAVS_complex: symbol csa28; levels 0-1; UniProt Q9ULZ3 PYCARD; GeneID 29108; hgnc PYCARD; UniProt Q7Z434 MAVS; hgnc MAVS; Ensembl ENSG00000088888; GeneID 57506; hgnc 29233
- TRAF3:SARS_space_Orf3a_complex_cell: symbol csa24; levels 0-1; UniProt P59632; UniProt Q13114 TRAF3; GeneID 1489669; hgnc TRAF3; Ensembl ENSG00000131323; EC 2.3.2.27; GeneID 7187; refseq NM_145725
- CASP1(120-197):CASP1(317-404)_complex: symbol csa7; levels 0-1; UniProt P29466 CASP1; GeneID 834; EC 3.4.22.36; hgnc 1499; Ensembl ENSG00000137752; hgnc CASP1; refseq NM_033292
- NLRP3_space_oligomer:ASC_complex: symbol csa13; levels 0-1; UniProt Q96P20 NLRP3; UniProt Q9ULZ3 PYCARD; hgnc 16400; refseq NM_004895; Ensembl ENSG00000162711; hgnc NLRP3; GeneID 114548; GeneID 29108
- Nf-KB_space_Complex_complex_nucleus: symbol csa23; levels 0-1; UniProt Q00653 NFKB2; UniProt P19838 NFKB1; hgnc NFKB2; GeneID 4791; GeneID 4790; hgnc NFKB1
- SUGT1:HSP90AB1_complex: symbol csa4; levels 0-1; UniProt P08238 HSP90AB1; UniProt Q9Y2Z0 SUGT1; hgnc 16987; GeneID 10910; Ensembl ENSG00000165416; refseq NM_001130912; hgnc SUGT1; GeneID 3326
- Caspase-1_space_Tetramer_complex: symbol csa5; levels 0-1; UniProt P29466 CASP1; GeneID 834; EC 3.4.22.36; hgnc 1499; Ensembl ENSG00000137752; hgnc CASP1; refseq NM_033292
- TRAF3:SARS_space_Orf3a_complex_cell: symbol csa30; levels 0-1; fixed; UniProt P59632; UniProt Q13114 TRAF3; GeneID 1489669; hgnc TRAF3; Ensembl ENSG00000131323; EC 2.3.2.27; GeneID 7187; refseq NM_145725
- NLRP3_space_oligomer:ASC:proCaspase1_complex: symbol csa10; levels 0-1; UniProt Q96P20 NLRP3; UniProt P29466 CASP1; UniProt Q9ULZ3 PYCARD; GeneID 834; EC 3.4.22.36; hgnc 1499; Ensembl ENSG00000137752; hgnc CASP1
- TXNIP:NLRP3_complex: symbol csa3; levels 0-1; UniProt Q96P20 NLRP3; UniProt Q9H3M7 TXNIP; hgnc 16400; refseq NM_004895; Ensembl ENSG00000162711; hgnc NLRP3; GeneID 114548; hgnc 16952
- Nf-KB_space_Complex_complex_cell: symbol csa22; levels 0-1; UniProt Q00653 NFKB2; UniProt P19838 NFKB1; GeneID 4790; hgnc NFKB1; hgnc NFKB2; GeneID 4791
- ASC:MAVS:TRAF3_complex_cell: symbol csa29; levels 0-1; UniProt Q13114 TRAF3; UniProt Q9ULZ3 PYCARD; UniProt Q7Z434 MAVS; hgnc MAVS; Ensembl ENSG00000088888; GeneID 57506; hgnc 29233; refseq NM_020746
- ASC:MAVS:TRAF3_complex_cell: symbol csa27; levels 0-1; UniProt Q13114 TRAF3; UniProt Q9ULZ3 PYCARD; UniProt Q7Z434 MAVS; hgnc MAVS; Ensembl ENSG00000088888; GeneID 57506; hgnc 29233; refseq NM_020746
- Thioredoxin:TXNIP_complex: symbol csa1; levels 0-1; UniProt P10599 TXN; UniProt Q9H3M7 TXNIP; hgnc 16952; GeneID 10628; Ensembl ENSG00000265972; refseq NM_006472; hgnc TXNIP; GeneID 7295
- NF-KB_space_COMPLEX:IKBA_complex: symbol csa21; levels 0-1; UniProt P19838 NFKB1; GeneID 4790; hgnc NFKB1; hgnc NFKB2; GeneID 4791; UniProt Q00653 NFKB2
- CASP1_cell: symbol sa169; levels 0-1; GeneID 834; EC 3.4.22.36; hgnc 1499; Ensembl ENSG00000137752; UniProt P29466 CASP1; hgnc CASP1; refseq NM_033292
- PAMPs_phenotype: symbol sa90; levels 0-1; fixed; GO:0002221
- MAVS: symbol sa102; levels 0-1; UniProt Q7Z434 MAVS; hgnc MAVS; Ensembl ENSG00000088888; GeneID 57506; hgnc 29233; refseq NM_020746
- Orf9b: symbol sa165; levels 0-1; fixed; GeneID 1489679; UniProt P59636
- proIL-1B_cell: symbol sa172; levels 0-1; hgnc IL1B; UniProt P01584 IL1B; GeneID 3553
- O2_simple_molecule: symbol sa154; levels 0-1; fixed; CHEBI:15379
- proIL-18_rna: symbol sa93; levels 0-1; GeneID 3606
- proIL-1B_rna: symbol sa94; levels 0-1; GeneID 3553
- TXN_cell: symbol sa7; levels 0-1; fixed; GeneID 7295; UniProt P10599 TXN; hgnc 12435; Ensembl ENSG00000136810; refseq NM_001244938; hgnc TXN
- H2O_simple_molecule: symbol sa157; levels 0-1; CHEBI:15377
- NADP+_simple_molecule: symbol sa155; levels 0-1; CHEBI:18009
- p65: symbol sa86; levels 0-1; fixed; hgnc NFKB2; GeneID 4791; UniProt Q00653 NFKB2
- ASC: symbol sa104; levels 0-1; fixed; GeneID 29108; hgnc PYCARD; UniProt Q9ULZ3 PYCARD
- CASP1_cell: symbol sa168; levels 0-1; GeneID 834; EC 3.4.22.36; hgnc 1499; Ensembl ENSG00000137752; UniProt P29466 CASP1; hgnc CASP1; refseq NM_033292
- NLRP3_space_Elicitor_space_Small_space_Molecules_simple_molecule: symbol sa135; levels 0-1; fixed; CHEBI:46661; CHEBI:30563; CHEBI:16336
- p105_ubiquitinated: symbol sa84; levels 0-1; GeneID 4790; hgnc NFKB1; UniProt P19838 NFKB1
- HMOX1: symbol sa161; levels 0-1; fixed; Ensembl ENSG00000100292; hgnc 5013; hgnc HMOX1; refseq NM_002133; UniProt P09601 HMOX1; GeneID 3162; EC 1.14.14.18
- CO_simple_molecule: symbol sa158; levels 0-1; CHEBI:17245
- Ca2+_ion: symbol sa142; levels 0-1; CHEBI:29108
- NADPH_simple_molecule: symbol sa153; levels 0-1; fixed; CHEBI:16474
- NLRP3_cell: symbol sa92; levels 0-1; fixed; UniProt Q96P20 NLRP3; hgnc 16400; refseq NM_004895; Ensembl ENSG00000162711; hgnc NLRP3; GeneID 114548
- TRAF3: symbol sa99; levels 0-1; hgnc TRAF3; Ensembl ENSG00000131323; EC 2.3.2.27; GeneID 7187; refseq NM_145725; UniProt Q13114 TRAF3; hgnc 12033
- IL-1B_default_compartment: symbol sa21; levels 0-1; hgnc IL1B; UniProt P01584 IL1B; GeneID 3553
- TXNIP: symbol sa8; levels 0-1; hgnc 16952; GeneID 10628; Ensembl ENSG00000265972; UniProt Q9H3M7 TXNIP; refseq NM_006472; hgnc TXNIP
- CTSG: symbol sa26; levels 0-1; fixed; UniProt P08311 CTSG; GeneID 1511; EC 3.4.21.20; hgnc 2532; hgnc CTSG; refseq NM_001911; Ensembl ENSG00000100448
- Biliverdin_simple_molecule: symbol sa156; levels 0-1; CHEBI:17033
- IL-18_default_compartment: symbol sa20; levels 0-1; GeneID 3606; UniProt Q14116 IL18; hgnc IL18
- TXN_cell: symbol sa175; levels 0-1; GeneID 7295; UniProt P10599 TXN; hgnc 12435; Ensembl ENSG00000136810; refseq NM_001244938; hgnc TXN
- IL-18_cell: symbol sa16; levels 0-1; GeneID 3606; UniProt Q14116 IL18; hgnc IL18
- Reactive_space_Oxygen_space_Species_simple_molecule: symbol sa1; levels 0-1; CHEBI:26523
- ASC_ubiquitinated: symbol sa103; levels 0-1; GeneID 29108; hgnc PYCARD; UniProt Q9ULZ3 PYCARD
- NLRP3_cell: symbol sa101; levels 0-1; UniProt Q96P20 NLRP3; hgnc 16400; refseq NM_004895; Ensembl ENSG00000162711; hgnc NLRP3; GeneID 114548
- proIL-18_cell: symbol sa14; levels 0-1; GeneID 3606; UniProt Q14116 IL18; hgnc IL18
- IL-1B_cell: symbol sa17; levels 0-1; hgnc IL1B; UniProt P01584 IL1B; GeneID 3553
- CASP1_cell: symbol sa100; levels 0-1; fixed; GeneID 834; EC 3.4.22.36; hgnc 1499; Ensembl ENSG00000137752; UniProt P29466 CASP1; hgnc CASP1; refseq NM_033292
- Fe2+_ion: symbol sa163; levels 0-1; CHEBI:29033
- p50: symbol sa83; levels 0-1; GeneID 4790; hgnc NFKB1; UniProt P19838 NFKB1
- CASP1_cell: symbol sa171; levels 0-1; GeneID 834; EC 3.4.22.36; hgnc 1499; Ensembl ENSG00000137752; UniProt P29466 CASP1; hgnc CASP1; refseq NM_033292
- DAMPs_phenotype: symbol sa91; levels 0-1; fixed; GO:0002221
- IKBA_phosphorylated_phosphorylated: symbol sa82; levels 0-1; fixed
- Heme_simple_molecule: symbol sa152; levels 0-1; fixed; CHEBI:30413
- E_endoplasmic_space_reticulum-Golgi_space_intermediate_space_compartment: symbol sa146; levels 0-1; fixed; UniProt P59637 E; GeneID 1489671; hgnc E
- CASP1_cell: symbol sa170; levels 0-1; GeneID 834; EC 3.4.22.36; hgnc 1499; Ensembl ENSG00000137752; UniProt P29466 CASP1; hgnc CASP1; refseq NM_033292
- proIL-18_cell: symbol sa18; levels 0-1; GeneID 3606; UniProt Q14116 IL18; hgnc IL18
- NLRP3_space_Elicitor_space_Proteins: symbol sa136; levels 0-1; fixed; hgnc 16400; UniProt Q96P20 NLRP3; Ensembl ENSG00000162711; GeneID 351; refseq NM_004895; UniProt P05067 APP; hgnc APP; UniProt P09616 hly
- Orf3a: symbol sa3; levels 0-1; fixed; UniProt P59632; GeneID 1489669
- proIL-1B_cell: symbol sa15; levels 0-1; hgnc IL1B; UniProt P01584 IL1B; GeneID 3553
- E_Golgi_space_apparatus: symbol sa140; levels 0-1; fixed; UniProt P59637 E; GeneID 1489671; hgnc E

Logical rules
- NLRP3:SUGT1:HSP90_complex: level 1 if sa92 = 1 and csa4 = 1; otherwise 0
   inputs: NLRP3_cell (sa92) (activates), SUGT1:HSP90AB1_complex (activates)
   https://identifiers.org/reactome:R-HSA-873951.2 Reactome ID: R-HSA-873951.2
- ASC:MAVS_complex: level 1 if sa104 = 1 and sa102 = 1; otherwise 0
   inputs: ASC (activates), MAVS (activates)
   PMID 25847972
   MAVS is activated by RIG-I and MDA5 in response to dsRNA detection in the cytoplasm. MAVS then binds ASC (Guan et. al. 2015).
- TRAF3:SARS_space_Orf3a_complex_cell (csa24): level 1 if sa3 = 1 and sa99 = 1; otherwise 0
   inputs: Orf3a (activates), TRAF3 (activates)
   PMID 31034780
   Orf3a contains a TRAF3 binding domain located at aa 36-40. In human cell line models, TRAF3 binding is necessary for Orf3a-mediated activation of NF-kB and the NLRP3 inflammasome (Siu et. al. 2019).
- CASP1(120-197):CASP1(317-404)_complex: level 1 if sa168 = 1 and sa169 = 1; otherwise 0
   inputs: CASP1_cell (sa168) (activates), CASP1_cell (sa169) (activates)
   https://identifiers.org/reactome:R-HSA-448673.1 Reactome ID: R-HSA-448673.1
- NLRP3_space_oligomer:ASC_complex: level 1 if sa103 = 1 and sa101 = 1 or csa10 = 1 and sa26 = 1; otherwise 0
   inputs: ASC_ubiquitinated (activates), NLRP3_cell (sa101) (activates), NLRP3_space_oligomer:ASC:proCaspase1_complex (activates), CTSG (activates)
   PMID 25847972
   Active NLP3 oligomers recruit ASC through pyrin domain (PYD) interaction (Guan et. al. 2015) https://identifiers.org/reactome:R-HSA-844610.2 Reactome ID: R-HSA-844610.2 https://identifiers.org/reactome:R-HSA-448678.3 Reactome ID: R-HSA-448678.3
- Nf-KB_space_Complex_complex_nucleus: level 1 if csa22 = 1 and csa21 = 0; otherwise 0
   inputs: Nf-KB_space_Complex_complex_cell (activates), NF-KB_space_COMPLEX:IKBA_complex (inhibits)
   Reactome ID: R-HSA-2730894.4
- SUGT1:HSP90AB1_complex: level 1 if (sa91 = 1 or sa90 = 1 or sa135 = 1 or sa136 = 1 or sa1 = 1 or csa3 = 1 or sa142 = 1) and csa6 = 1; otherwise 0
   inputs: NLRP3:SUGT1:HSP90_complex (activates), DAMPs_phenotype (activates), PAMPs_phenotype (activates), NLRP3_space_Elicitor_space_Small_space_Molecules_simple_molecule (activates), NLRP3_space_Elicitor_space_Proteins (activates), Reactive_space_Oxygen_space_Species_simple_molecule (activates), TXNIP:NLRP3_complex (activates), Ca2+_ion (activates)
   PMID 29712950, PMID 17435760, PMID 25847972, PMID 25770182, PMID 26331680, PMID 29789363
   https://identifiers.org/reactome:R-HSA-874087.2 Reactome ID: R-HSA-874087.2 NLRP3 serves as the sensor for inflammasome activation. Upon stimulation by various sources, NLRP3s form oligomers to begin inflammasome assembly (Guan et. al. 2015). Reactome ID: R-HSA-1296421.1 Reactome ID: R-HSA-844440.2 Reactome ID: R-HSA-1306876.2
- Caspase-1_space_Tetramer_complex: level 1 if csa7 = 1; otherwise 0
   inputs: CASP1(120-197):CASP1(317-404)_complex (activates)
   https://identifiers.org/reactome:R-HSA-448702.2 Reactome ID: R-HSA-448702.2
- NLRP3_space_oligomer:ASC:proCaspase1_complex: level 1 if sa100 = 1 and csa13 = 1; otherwise 0
   inputs: CASP1_cell (sa100) (activates), NLRP3_space_oligomer:ASC_complex (activates)
   PMID 25847972
   ASC and NLRP3 recruit procaspase-1 (inactive) through the ASC CARD domain. (Guan et. al 2015). https://identifiers.org/reactome:R-HSA-844612.2 Reactome ID: R-HSA-844612.2
- TXNIP:NLRP3_complex: level 1 if sa92 = 1 and sa8 = 1; otherwise 0
   inputs: NLRP3_cell (sa92) (activates), TXNIP (activates)
   https://identifiers.org/reactome:R-HSA-1250272.3 Reactome ID: R-HSA-1250272.3
- Nf-KB_space_Complex_complex_cell: level 1 if sa83 = 1 and sa86 = 1; otherwise 0
   inputs: p50 (activates), p65 (activates)
   PMID 31034780
- ASC:MAVS:TRAF3_complex_cell (csa29): level 1 if csa28 = 1 and sa99 = 1; otherwise 0
   inputs: ASC:MAVS_complex (activates), TRAF3 (activates)
   PMID 25847972
   MAVS serves as a scaffold to recruit the E3 ubiquitin ligase TRAF3.
- ASC:MAVS:TRAF3_complex_cell (csa27): level 1 if csa29 = 1 and csa24 = 1; otherwise 0
   inputs: ASC:MAVS:TRAF3_complex_cell (csa29) (activates), TRAF3:SARS_space_Orf3a_complex_cell (csa24) (activates)
   PMID 25847972, PMID 31034780
   ASC undergoes K63-linked ubiquitination by TRAF3. This encourages ASCspeck formation and inflammasome assembly (Guan et. al. 2015). TRAF3-dependant ubiquitination of ASC is enhanced by SARS Orf3a, leading to robust secretion of IL-1B in cell line models (Siu et. al. 2019).
- Thioredoxin:TXNIP_complex: level 1 if sa8 = 1 and sa7 = 1; otherwise 0
   inputs: TXNIP (activates), TXN_cell (sa7) (activates)
   Reactome ID: R-HSA-1250264.2
- NF-KB_space_COMPLEX:IKBA_complex: level 1 if sa82 = 1 and csa22 = 1; otherwise 0
   inputs: IKBA_phosphorylated_phosphorylated (activates), Nf-KB_space_Complex_complex_cell (activates)
   IKBA sequestration of p50:p65 heterodimer inhibits translocation of Nf-kB complex to nucleus.
- CASP1_cell (sa169): level 1 if csa10 = 1 and sa26 = 1; otherwise 0
   inputs: NLRP3_space_oligomer:ASC:proCaspase1_complex (activates), CTSG (activates)
   https://identifiers.org/reactome:R-HSA-448678.3 Reactome ID: R-HSA-448678.3
- MAVS: level 1 if csa27 = 1; otherwise 0
   inputs: ASC:MAVS:TRAF3_complex_cell (csa27) (activates)
   PMID 25847972
   ASC undergoes K63-linked ubiquitination by TRAF3. This encourages ASCspeck formation and inflammasome assembly (Guan et. al. 2015)..
- proIL-1B_cell (sa172): level 1 if sa15 = 1 and csa5 = 1; otherwise 0
   inputs: proIL-1B_cell (sa15) (activates), Caspase-1_space_Tetramer_complex (activates)
   https://identifiers.org/reactome:R-HSA-448703.4 Reactome ID: R-HSA-448703.4
- proIL-18_rna: level 1 if csa23 = 1; otherwise 0
   inputs: Nf-KB_space_Complex_complex_nucleus (activates)
   PMID 31034780
- proIL-1B_rna: level 1 if csa23 = 1; otherwise 0
   inputs: Nf-KB_space_Complex_complex_nucleus (activates)
   PMID 31034780
- H2O_simple_molecule: level 1 if sa152 = 1 and sa154 = 1 and sa153 = 1 and sa161 = 1; otherwise 0
   inputs: Heme_simple_molecule (activates), O2_simple_molecule (activates), NADPH_simple_molecule (activates), HMOX1 (activates)
   https://identifiers.org/reactome:R-HSA-189398.2 Reactome ID: R-HSA-189398.2
- NADP+_simple_molecule: level 1 if sa152 = 1 and sa154 = 1 and sa153 = 1 and sa161 = 1; otherwise 0
   inputs: Heme_simple_molecule (activates), O2_simple_molecule (activates), NADPH_simple_molecule (activates), HMOX1 (activates)
   https://identifiers.org/reactome:R-HSA-189398.2 Reactome ID: R-HSA-189398.2
- CASP1_cell (sa168): level 1 if csa10 = 1 and sa26 = 1; otherwise 0
   inputs: NLRP3_space_oligomer:ASC:proCaspase1_complex (activates), CTSG (activates)
   https://identifiers.org/reactome:R-HSA-448678.3 Reactome ID: R-HSA-448678.3
- p105_ubiquitinated: level 1 if csa30 = 1; otherwise 0
   inputs: TRAF3:SARS_space_Orf3a_complex_cell (csa30) (activates)
   PMID 31034780
   Ubiquitination of p105 by TRAF3 is enhanced by Orf3a and leads to proteolytic cleavage of p105 (Siu et. al. 2019).
- CO_simple_molecule: level 1 if sa152 = 1 and sa154 = 1 and sa153 = 1 and sa161 = 1; otherwise 0
   inputs: Heme_simple_molecule (activates), O2_simple_molecule (activates), NADPH_simple_molecule (activates), HMOX1 (activates)
   https://identifiers.org/reactome:R-HSA-189398.2 Reactome ID: R-HSA-189398.2
- Ca2+_ion: level 1 if sa140 = 1 or sa146 = 1; otherwise 0
   inputs: E_Golgi_space_apparatus (activates), E_endoplasmic_space_reticulum-Golgi_space_intermediate_space_compartment (activates)
   PMID 26331680, PMID 26331680
   SARS-CoV E protein is capable of forming Ca2+ permeable ion channels in the golgi and ER/golgi intermediate compartment (ERGIC). Disruption of the Ca2+ balance in the cytoplasm activated the NLRP3 inflammasome in vitro (Nieto-Torres et. al. 2015). Possib le ion channel activity has also been observed in SARS-CoV-2 E protein (Tomar and Arkin 2020).. SARS-CoV E protein is capable of forming Ca2+ permeable ion channels in the golgi and ER/golgi intermediate compartment (ERGIC). Disruption of the Ca2+ balance in the cytoplasm activated the NLRP3 inflammasome in vitro (Nieto-Torres et. al. 2015). P
- TRAF3: level 1 if csa27 = 1; otherwise 0
   inputs: ASC:MAVS:TRAF3_complex_cell (csa27) (activates)
   PMID 25847972
   ASC undergoes K63-linked ubiquitination by TRAF3. This encourages ASCspeck formation and inflammasome assembly (Guan et. al. 2015)..
- IL-1B_default_compartment: level 1 if sa17 = 1; otherwise 0
   inputs: IL-1B_cell (activates)
   https://identifiers.org/reactome:R-HSA-449058.1 Reactome ID: R-HSA-449058.1
- TXNIP: level 1 if csa1 = 1; otherwise 0
   inputs: Thioredoxin:TXNIP_complex (activates)
   Reactome ID: R-HSA-1250253.2
- Biliverdin_simple_molecule: level 1 if sa152 = 1 and sa154 = 1 and sa153 = 1 and sa161 = 1; otherwise 0
   inputs: Heme_simple_molecule (activates), O2_simple_molecule (activates), NADPH_simple_molecule (activates), HMOX1 (activates)
   https://identifiers.org/reactome:R-HSA-189398.2 Reactome ID: R-HSA-189398.2
- IL-18_default_compartment: level 1 if sa16 = 1; otherwise 0
   inputs: IL-18_cell (activates)
   https://identifiers.org/reactome:R-HSA-449058.1 Reactome ID: R-HSA-449058.1
- TXN_cell (sa175): level 1 if sa7 = 1 and sa1 = 1 or csa1 = 1; otherwise 0
   inputs: TXN_cell (sa7) (activates), Reactive_space_Oxygen_space_Species_simple_molecule (activates), Thioredoxin:TXNIP_complex (activates)
   Reactome ID: R-HSA-1250280.1 Reactome ID: R-HSA-1250253.2
- IL-18_cell: level 1 if sa14 = 1 and csa5 = 1; otherwise 0
   inputs: proIL-18_cell (sa14) (activates), Caspase-1_space_Tetramer_complex (activates)
   https://identifiers.org/reactome:R-HSA-448703.4 Reactome ID: R-HSA-448703.4
- Reactive_space_Oxygen_space_Species_simple_molecule: level 1 if sa158 = 0; otherwise 0
   inputs: CO_simple_molecule (inhibits)
   PMID 25770182, PMID 28356568
- ASC_ubiquitinated: level 1 if csa27 = 1; otherwise 0
   inputs: ASC:MAVS:TRAF3_complex_cell (csa27) (activates)
   PMID 25847972
   ASC undergoes K63-linked ubiquitination by TRAF3. This encourages ASCspeck formation and inflammasome assembly (Guan et. al. 2015)..
- NLRP3_cell (sa101): level 1 if (sa91 = 1 or sa90 = 1 or sa135 = 1 or sa136 = 1 or sa1 = 1 or csa3 = 1 or sa142 = 1) and csa6 = 1; otherwise 0
   inputs: NLRP3:SUGT1:HSP90_complex (activates), DAMPs_phenotype (activates), PAMPs_phenotype (activates), NLRP3_space_Elicitor_space_Small_space_Molecules_simple_molecule (activates), NLRP3_space_Elicitor_space_Proteins (activates), Reactive_space_Oxygen_space_Species_simple_molecule (activates), TXNIP:NLRP3_complex (activates), Ca2+_ion (activates)
   PMID 25847972, PMID 25770182, PMID 26331680, PMID 29789363, PMID 28356568, PMID 28741645
   NLRP3 serves as the sensor for inflammasome activation. Upon stimulation by various sources, NLRP3s form oligomers to begin inflammasome assembly (Guan et. al. 2015). Reactome ID: R-HSA-1296421.1 Reactome ID: R-HSA-844440.2 Reactome ID: R-HSA-1306876.2
- proIL-18_cell (sa14): level 1 if sa93 = 1; otherwise 0
   inputs: proIL-18_rna (activates)
- IL-1B_cell: level 1 if sa15 = 1 and csa5 = 1; otherwise 0
   inputs: proIL-1B_cell (sa15) (activates), Caspase-1_space_Tetramer_complex (activates)
   https://identifiers.org/reactome:R-HSA-448703.4 Reactome ID: R-HSA-448703.4
- Fe2+_ion: level 1 if sa152 = 1 and sa154 = 1 and sa153 = 1 and sa161 = 1; otherwise 0
   inputs: Heme_simple_molecule (activates), O2_simple_molecule (activates), NADPH_simple_molecule (activates), HMOX1 (activates)
   https://identifiers.org/reactome:R-HSA-189398.2 Reactome ID: R-HSA-189398.2
- p50: level 1 if sa84 = 1; otherwise 0
   inputs: p105_ubiquitinated (activates)
   PMID 31034780
   Proteolyic cleavage of p105 into p50 is enhanced by Orf3a in a TRAF3 dependant manner in human cell lines (Siu et. al. 2019).
- CASP1_cell (sa171): level 1 if csa10 = 1 and sa26 = 1; otherwise 0
   inputs: NLRP3_space_oligomer:ASC:proCaspase1_complex (activates), CTSG (activates)
   https://identifiers.org/reactome:R-HSA-448678.3 Reactome ID: R-HSA-448678.3
- CASP1_cell (sa170): level 1 if csa10 = 1 and sa26 = 1; otherwise 0
   inputs: NLRP3_space_oligomer:ASC:proCaspase1_complex (activates), CTSG (activates)
   https://identifiers.org/reactome:R-HSA-448678.3 Reactome ID: R-HSA-448678.3
- proIL-18_cell (sa18): level 1 if sa14 = 1 and csa5 = 1; otherwise 0
   inputs: proIL-18_cell (sa14) (activates), Caspase-1_space_Tetramer_complex (activates)
   https://identifiers.org/reactome:R-HSA-448703.4 Reactome ID: R-HSA-448703.4
- proIL-1B_cell (sa15): level 1 if sa94 = 1; otherwise 0
   inputs: proIL-1B_rna (activates)